MNXR130810: D-stereospecific aminopeptidase

Reaction: D-alanine (MNXM1105731) + glycine (MNXM29) = D-Ala-Gly (MNXM167524) + H2O (WATER)
Mass and charge balanced.
EC numbers: 3.4.11.19 (D-stereospecific aminopeptidase)

The same reaction in each source database:
- SABIO-RK 11809: H2O + D-Alanylglycine = Glycine + D-Alanine
